Omt2a (MGI:MGI:106620)
GO-CAM causal activity model. Organism: Mus musculus.

Annotated activities:
- Omt2a has no recorded molecular function [no data found: GO_REF:0000015]
- Omt2a has no recorded biological process [no data found: GO_REF:0000015]
Other statements:
- Omt2a (located in cytosol) [author statement supported by traceable reference: PMID 8608859]